apilimod
Mus musculus, Comparative Toxicogenomics Database, MeSH C504227

Apilimod results in increased expression of mRNA:
- Atf3 (PMID 24600036)

Apilimod results in increased expression of protein:
- Atf3 (PMID 24600036)

Apilimod results in decreased secretion of protein:
- Ifng (PMID 17053051)

Interactions in context:
- apilimod inhibits the reaction [CpG ODN 1826 results in increased secretion of IFNA protein] (PMID 24600036)
- apilimod inhibits the reaction [CpG ODN 1826 results in increased secretion of IFNB1 protein] (PMID 24600036)
- apilimod inhibits the reaction [Poly I-C results in increased secretion of IFNB1 protein] (PMID 24600036)
- apilimod inhibits the reaction [resiquimod results in increased expression of IFNB1 mRNA] (PMID 24600036)
- apilimod inhibits the reaction [resiquimod results in increased secretion of IFNB1 protein] (PMID 24600036)
- apilimod inhibits the reaction [[IFNG protein co-treated with Lipopolysaccharides] results in increased secretion of IL12B protein] (PMID 23890009)
- apilimod inhibits the reaction [N-Formylmethionine Leucyl-Phenylalanine results in increased activity of RAC1 protein] (PMID 28779020)
- apilimod inhibits the reaction [N-Formylmethionine Leucyl-Phenylalanine results in increased activity of RAC2 protein] (PMID 28779020)

Effects on cell and tissue processes:
- apilimod results in increased bone regeneration, in Skull (PMID 31692073)
- apilimod inhibits the reaction [TGFB1 protein results in increased fibroblast activation], in Heart, Fibroblasts (PMID 33995670)
- apilimod results in increased negative regulation of cell population proliferation, in Embryo, Mammalian, Fibroblasts, Cell Line (PMID 28104689)
- apilimod results in increased negative regulation of transforming growth factor beta receptor signaling pathway, in Heart, Fibroblasts (PMID 33995670)
- apilimod results in decreased phagosome-lysosome fusion, in Femur, Tibia, Bone Marrow, Neutrophils (PMID 28779020)
- Ionomycin inhibits the reaction [apilimod results in decreased phagosome-lysosome fusion], in Femur, Tibia, Bone Marrow, Neutrophils (PMID 28779020)
- ML-SA1 compound inhibits the reaction [apilimod results in decreased phagosome-lysosome fusion], in Femur, Tibia, Bone Marrow, Neutrophils (PMID 28779020)
- apilimod inhibits the reaction [N-Formylmethionine Leucyl-Phenylalanine results in increased positive regulation of neutrophil chemotaxis], in Femur, Tibia, Bone Marrow, Neutrophils (PMID 28779020)
- apilimod inhibits the reaction [[N-Formylmethionine Leucyl-Phenylalanine results in increased positive regulation of reactive oxygen species biosynthetic process] which results in increased abundance of Reactive Oxygen Species], in Femur, Tibia, Bone Marrow, Neutrophils (PMID 28779020)
- apilimod results in decreased T-helper 1 type immune response, in Th1 Cells (PMID 17053051)
